Pantothenate and CoA metabolism in Homo sapiens
Subsystem of Human-GEM, a genome-scale metabolic model of Homo sapiens. It holds 25 reactions and 13 genes.

- ATP + pantetheine → ADP + H+ + phosphopantetheine in the mitochondria. ATP:pantothenate 4'-phosphotransferase (EC 2.7.1.33, 2.7.1.34), encoded by PANK3 or PANK2 or PANK1. PMID 13163064, 15105273, 15659606.
- H+ + mitoApo-[ACP] + phosphopantetheine → H2O + mitoACP in the mitochondria. [Acyl-carrier-protein] 4'-pantetheine-phosphohydrolase (EC 3.1.4.14), no gene assigned. PMID 5553404, 5671058.
- ATP + H+ + phosphopantetheine → dephospho-CoA + PPi in the mitochondria. ATP:pantetheine-4'-phosphate adenylyltransferase (EC 2.7.7.3), encoded by COASY. PMID 11923312, 11994049, 13163064, 15893380.
- ATP + dephospho-CoA → ADP + CoA + H+ in the mitochondria. ATP:dephospho-CoA 3'-phosphotransferase (EC 2.7.1.24), encoded by COASY. PMID 11923312, 11994049, 13163064, 15893380.
- (R)-4-phosphopantothenoyl-cysteine + ADP + H+ ⇌ ATP + N-pantothenoylcysteine in the mitochondria. ATP:pantothenate 4'-phosphotransferase (EC 2.7.1.33), encoded by PANK2. PMID 10625688, 13630913, 15105273, 15659606, 16040613.
- (R)-4-phosphopantothenoyl-cysteine + H+ → CO2 + phosphopantetheine in the mitochondria. N-[(R)-4'-Phosphopantothenoyl]-L-cysteine carboxy-lyase (EC 4.1.1.36), no gene assigned. PMID 11923312, 13630913, 15893380, 4459135, 6061681.
- CoA + H2O → dephospho-CoA + Pi in the lysosome. acid phosphatase 2, lysosomal (CoA) (EC 3.1.3.2), encoded by ACP2.
- ATP + pantothenate → ADP + D-4-phosphopantothenate + H+ in the mitochondria. Pantothenate Kinase, Mitochondrial (EC 2.7.1.33), encoded by PANK2. PMID 11479594, 11923312, 12554685.
- CoA + H2O → dephospho-CoA + Pi in the extracellular. Lysosomal Acid Phosphorylase (CoA) (EC 3.1.3.2), no gene assigned.
- dephospho-CoA + H2O → AMP + 2 H+ + phosphopantetheine in the extracellular. pyrophasphatase (dephospho-CoA, extracellular) (EC 3.6.1.9), no gene assigned.
- H2O + phosphopantetheine → pantetheine + Pi in the extracellular. Phosphatase, Extracellular (EC 3.1.3.110), no gene assigned.
- ATP + dephospho-CoA → ADP + CoA + H+ in the cytosol. ATP:dephospho-CoA 3'-phosphotransferase (EC 2.7.1.24), encoded by COASY. PMID 11923312, 11994049, 13163064, 15893380.
- [ACP] + H2O → apo-[ACP] + H+ + phosphopantetheine in the cytosol. [Acyl-carrier-protein] 4'-pantetheine-phosphohydrolase (EC 3.1.4.14), no gene assigned. PMID 220505, 5671058.
- apo-[ACP] + CoA → [ACP] + H+ + PAP in the cytosol. CoA:apo-[acyl-carrier-protein] pantetheinephosphotransferase (EC 2.7.8.-), encoded by AASDHPPT. PMID 12815048, 4561013.
- (R)-4-phosphopantothenoyl-cysteine + H+ ⇌ CO2 + phosphopantetheine in the cytosol. N-[(R)-4'-Phosphopantothenoyl]-L-cysteine carboxy-lyase (EC 4.1.1.36), encoded by PPCDC. PMID 11923312, 13630913, 15893380, 4459135, 6061681.
- ATP + H+ + phosphopantetheine → dephospho-CoA + PPi in the cytosol. ATP:pantetheine-4'-phosphate adenylyltransferase (EC 2.7.7.3), encoded by COASY. PMID 11923312, 11994049, 13163064, 15893380.
- dephospho-CoA + H2O → AMP + 2 H+ + phosphopantetheine in the cytosol. Dephospho-CoA nucleotidohydrolase (EC 3.6.1.9), encoded by ENPP3 or ENPP1. PMID 11579996, 11946484.
- H2O + phosphopantetheine → pantetheine + Pi in the cytosol. pantetheine-4'-phosphate phosphohydrolase (EC 3.1.3.110), encoded by PANK4.
- ATP + pantetheine → ADP + H+ + phosphopantetheine in the cytosol. ATP:pantothenate 4'-phosphotransferase (EC 2.7.1.33, 2.7.1.34), encoded by PANK3 or PANK2 or PANK1. PMID 13163064, 15105273, 15659606.
- H2O + pantetheine ⇌ cysteamine + pantothenate in the cytosol. (R)-pantetheine amidohydrolase (EC 3.5.1.92), encoded by VNN1 or VNN2. PMID 13163064.
- ATP + pantothenate → ADP + D-4-phosphopantothenate + H+ in the cytosol. ATP:pantothenate 4'-phosphotransferase (EC 2.7.1.33), encoded by PANK3 or PANK2 or PANK1. PMID 10625688, 11923312, 13630913, 15105273, 15659606, 15893380, 16040613, 17242360, 2995137, 2999132, 4337331, 7084227.
- CTP + cysteine + D-4-phosphopantothenate → (R)-4-phosphopantothenoyl-cysteine + CMP + H+ + PPi in the cytosol. (R)-4'-phosphopantothenate:L-cysteine ligase (EC 6.3.2.5), encoded by PPCS. PMID 11923312, 12906824, 15893380.
- (R)-4-phosphopantothenoyl-cysteine + ADP + H+ ⇌ ATP + N-pantothenoylcysteine in the cytosol. ATP:pantothenate 4'-phosphotransferase (EC 2.7.1.33), encoded by PANK3 or PANK2 or PANK1. PMID 10625688, 13630913, 15105273, 15659606, 16040613.
- H+ + N-pantothenoylcysteine → CO2 + pantetheine in the cytosol. N-((R)-Pantothenoyl)-L-cysteine carboxy-lyase (EC 4.1.1.30), no gene assigned. PMID 13163064.
- ATP + cysteine + D-4-phosphopantothenate → (R)-4-phosphopantothenoyl-cysteine + AMP + H+ + PPi in the cytosol. Phosphopantothenate-Cysteine Ligase (EC 3.1.3.4), encoded by PPCS.